Pathway figure: Integrating 16S rRNA Gene Sequencing and Metabolomics Analysis to Reveal the Mechanism of L-Proline in Preventing Autism-like Behavior in Mice
Paper: Integrating 16S rRNA Gene Sequencing and Metabolomics Analysis to Reveal the Mechanism of L-Proline in Preventing Autism-like Behavior in Mice. Jingjing Fang, et al. Nutrients. 2025 Jan;17(2). PMC11767903, F6

Caption: Correlation network analysis between the 31 differential metabolites involved in eight metabolic pathways significantly regulated by L-proline (as shown in Table 1) and the differentially enriched gut bacteria (including two phyla and ten genera, identified by ANCOM). Differential metabolites (depicted as orange circles) and gut microbiota (represented as blue triangles) are visualized as nodes. The size of each node is indicative of its degree, reflecting the number of connections to other nodes within the network. The lines connecting these nodes represent statistically significant Spearman correlation coefficients (with p < 0.05 and |coefficient| > 0.6). Specifically, red links signify positive interactions between nodes, whereas blue links denote negative interactions
